# hsa-miR-4789-5p

Organism: Homo sapiens
Source: DIANA-TarBase

Experimentally supported targets (15):
- ANKRD36 (ankyrin repeat domain 36)
- CCDC144A (coiled-coil domain containing 144A)
- CLN8 (CLN8 transmembrane ER and ERGIC protein)
- DEK (DEK proto-oncogene)
- EGR1 (early growth response 1)
- FAM47E-STBD1 (FAM47E-STBD1 readthrough)
- IAPP (islet amyloid polypeptide)
- NCKAP1 (NCK associated protein 1)
- PARP1 (poly(ADP-ribose) polymerase 1)
- PUM1 (pumilio RNA binding family member 1)
- RAI1 (retinoic acid induced 1)
- REXO2 (RNA exonuclease 2)
- TMOD3 (tropomodulin 3)
- USP9X (ubiquitin specific peptidase 9 X-linked)
- ZBTB21 (zinc finger and BTB domain containing 21)
